Caption: Mechanisms of cellular [18F]FLT retention. Similar to thymidine in the salvage pathway, [18F]FLT is taken up from the extracellular milieu by specialized nucleoside transporters or via passive diffusion. Within the cell [18F]FLT is phosphorylated by thymidine kinase 1 (TK1), the enzyme also responsible for phosphorylation of thymidine. TK1 activity is dependent on adenosine triphosphate (ATP). The phosphorylated form of thymidine (TMP) is further phosphorylated to thymidine diphosphate (TDP) and thymidine triphosphate (TTP), which is subsequently incorporated into the DNA. The phosphorylated form of [18F]FLT cannot be incorporated into DNA but is trapped within the cell . Techniques like PET or gamma counter measurements are capable of quantifying the rate of accumulation of [18F]FLT within cells. An alternative thymidine metabolism pathway is the de novo synthesis. The key enzyme of this pathway is thymidylate synthase (TS), which methylates deoxyuridine monophosphate (dUMP) to TMP. The two pathways merge at the level of TMP. Studies describing the importance of the different factors for [18F]FLT uptake are described in detail in the Supplementary Results.
Paper: Preclinical Applications of 3'-Deoxy-3'-[18F]Fluorothymidine in Oncology - A Systematic Review. Sonja Schelhaas, et al. Theranostics. 2017;7(1):40-50. PMC5196884, F1
Pathway figure: Mechanisms of cellular [18F]FLT retention
